ZDB-PUB-180609-15
GO-CAM causal activity model. Organism: Danio rerio.
Gene products: ripply1

Activities:
1. activity of ripply1 [PMID 29879477]
   is causally upstream of or within somite development [PMID 29879477]